# NAD(P)H-quinone oxidoreductase subunit N
KEGG ortholog K05585
Symbol: ndhN
EC: 7.1.1.2

Reactions catalysed:
  Ubiquinone + NADH + H+ + 4 H+ <=> Ubiquinol + NAD+ + 4 H+ (R11945)

Pathways:
  Oxidative phosphorylation (map00190)
  Metabolic pathways (map01100)

Modules:
  NAD(P)H:quinone oxidoreductase, chloroplasts and cyanobacteria (M00145)

Functional classification:
  Enzymes > 7. Translocases > 7.1  Catalysing the translocation of protons > 7.1.1  Linked to oxidoreductase reactions > 7.1.1.2  NADH:ubiquinone reductase (H+-translocating)

Genes in model organisms:
  Synechocystis sp. PCC 6803: sll1262

Cross-references:
  GO: 0008137
